MNXR177072: RXN-8107.c

Reaction: (2R,3S,4S)-leucocyanidin = H2O
Not balanced or not checked.
Compounds:
- (2R,3S,4S)-leucocyanidin (MNXM727079; chebi:11412), C15H14O7, charge 0, SMILES OC1=CC(O)=C2C(=C1)O[C@H](C1=CC(O)=C(O)C=C1)[C@@H](O)[C@H]2O
- H2O (WATER; mnx:WATER), H2O, charge 0, SMILES [H]O[H]

The same reaction in each source database:
- ModelSEED rxn24616 (RXN-8107.c): Resivit = H2O
